Increase,  delay in oviposition
Key event 2056, AOP-Wiki

Level of organisation: Individual
Upstream events: Increase, Incomplete ecdysis

Part of:
- Doda decarboxylase leading to mortality (AOP 466, as key event)